kievitone biosynthesis

Organisms with evidence: Glycine max, Lupinus albus, Phaseolus vulgaris
Source: PlantCyc 17.0

Identifier: PWY-4681
Pathway class: Isoflavonoid Phytoalexin Biosynthesis; Isoflavonoid Biosynthesis
Part of: superpathway of isoflavonoids (via naringenin)
Linked pathways: 2'-hydroxygenistein -> wighteone and luteone biosynthesis
Expected taxonomic range: Fabaceae
References: PMID 3996394, 11140607, 7655061

Summary:
General background: Kievitone is a complex prenylated isoflavanol and together with the pterocarpan phaseollin (phaseollin biosynthesis) one of the major phytoalexins present in the subtribe Phaseolinae of the legume family. Kievitone is strongly induced upon wounding and elicitors [PMID 3996394] and under the influence of abscisic acid as demonstrated in light-grown cotyledons of Phaseolus vulgaris. It has been observed that kievitone accumulation upon stress precedes the increase of phaseollin accompanied by rapid transient increases of enzyme activities involved in both pathways [PMID 3996394] indicating a very specific induction of enzymes associated with the production of phytoalexins. The isoflavone 2,3-dehydrokievitone has been found frequently in annual (Phaseolus spec. - ) and perennial plants (Erythrina sacleuxii - [PMID 11140607]). The occurrence of 2,3- dehydrokievitone has been discussed as evidence for an alternative route leading to kievitone where the order of prenylation and reduction is reversed (both routes are displayed in this pathway). Prenylated isoflavones such as wighteone and luteone along with the prenylated isoflavanone kievitone are more active against pathogens then their non-prenylated analogues (dalbergioidin, genistein, 2'-hydroxygenistein). It has been proposed that the greater lipid-solubility of the prenylated compounds may improve their efficiency. Kievitone can be degraded to kievitone hydrate by the fungus Fusarium solani (H+ + kievitone + H2O => kievitone hydrate). The gene encoding kievitone hydratase has been isolated [PMID 7655061]. The enzyme catalyzes the hydration of the isopentenyl side chain which reduces the pathogenic toxicity of kievitone. About the pathway: The prenyltransferase reaction seems to be the pathway-specific and determinative step for the formation of the end-products kievitone and phaseollin, respectively. Cultivars of Phaseolus vulgaris being resistant and susceptible to the Colletotrichum lindemuthianum fungus both accumulate phaseollin whereas kievitone is only built up in the resistant variety. There is evidence that substrate-specific prenyltransferases are involved in kievitone and phaseollin biosynthesis. The enzyme catalyzing the prenylation of (-)-3,9-dihydroxypterocarpan (DHP) to phaseollidin is specific for the 10-position of DHP and does not prenylate isoflavanone whereas the monprenylation of isoflavones such as genistein and their 2'-hydroxy derivative has been reported in Lupinus albus.

Reaction steps:
1. 2'-hydroxygenistein + prenyl pyrophosphate => 2,3-dehydrokievitone + pyrophosphate (EC 2.5.1; RXN-7226)
   enzyme: DMAPP:isoflavone dimethylallyl transferase [Lupinus albus], gene not recorded
2. 2'-hydroxygenistein + NADPH + H+ => dalbergioidin + NADP+ (EC 1.3.1.51; RXN-7224)
   no enzyme is linked to this step in the database
3. dalbergioidin + prenyl pyrophosphate => kievitone + pyrophosphate (RXN-7225)
   no enzyme is linked to this step in the database
4. H+ + 2,3-dehydrokievitone + NADPH => kievitone + NADP+ (RXN-7227)
   no enzyme is linked to this step in the database
   follows step 1
